Pathway figure: Immune evasion in EC
Paper: Immune disorder in endometrial cancer: Immunosuppressive microenvironment, mechanisms of immune evasion and immunotherapy. Lei Zhan, et al. Oncol Lett. 2020 Sep;20(3):2075-2090. PMC7400772, F1
Possible Homo sapiens genes, matched automatically to the figure's text: TAP1, CCL22, IL10, MUC16, NLRC5, IH

Caption: Mechanisms of immune evasion in EC. The mechanisms mainly include the inhibition of T-lymphocyte activity by the AKT/NF-κB/IκB/COX-2 signaling pathway, VISTA and TAMs; the inhibition of NK cell activity by IDO and PIBF; gene mutation (JAK1, MUC16 and NLRC5); the promotion of EC cell sensitivity to estrogen by IL4/IL13-induced CD68+CD163+ macrophages; and the promotion of PD-L1 protein expression by estrogen. CTL, cytotoxic T lymphocyte; EC, endometrial cancer; ER-α: estrogen receptor-α; JAK1, Janus kinase 1; IDO, indoleamine 2,3-dioxygenase; IL, interleukin; MSI, microsatellite instability; MHC, major histocompatibility complex; NK, natural killer; NLRC5, NLR family, caspase recruitment domain-containing 5; PD-1, programmed cell death-1; PD-L1, PD-1 ligand 1; Treg, regulatory T cell; Th, T helper cell; IFN, interferon; TGF-β, transforming growth factor-β; TNF-α, tumor necrosis factor-α; NF-κB, nuclear factor-κB; IκB, inhibitor of κB; COX-2, cyclooxygenase-2; MUC16, mucin 16; TIL, tumor-infiltrating lymphocyte; OS, overall survival; PI3K, phosphoinositide 3-kinase; TAM, tumor-associated macrophage; VISTA, V-set immunoregulatory receptor; LMP-2, latent membrane protein 2; TAP-1, Transporter-1, ATP-binding cassette subfamily B member; PIBF, progesterone-induced blocking factor.
